# DNA-directed RNA polymerase II subunit RPB11-b1 (gene POLR2J2, UniProt Q9GZM3, HMDBP11919, locus 7q22.1); also called RNA polymerase II subunit B11-b1, RPB11b1, DNA-directed RNA polymerase II subunit J2

Organism: Homo sapiens
Specific function: DNA-dependent RNA polymerase catalyzes the transcription of DNA into RNA using the four ribonucleoside triphosphates as substrates. Component of RNA polymerase II which synthesizes mRNA precursors and many functional non-coding RNAs. Pol II is the central component of the basal RNA polymerase II transcription machinery. It is composed of mobile elements that move relative to each other. RPB11 is part of the core element with the central large cleft (By similarity).

## Reactions
reaction R00435 (experimental data)
reaction R00441 (experimental data)
reaction R00442 (experimental data)
reaction R00443 (experimental data)

## Pathways
Epstein-Barr virus infection (map05169); Huntington disease (map05016); Purine metabolism (map00230); Pyrimidine metabolism (map00240); RNA polymerase (map03020)

## Associated metabolites
Adenosine triphosphate; Pyrophosphate; Guanosine triphosphate; Cytidine triphosphate; Uridine triphosphate

## Gene Ontology
Biological process: transcription, DNA-dependent
Cellular component: nucleus
Molecular function: DNA-directed RNA polymerase activity; DNA binding